# MUS81
Organism: Homo sapiens

Complexes listed under this subunit:
1. MUS81-CDS1 complex: CDS1, MUS81 [CORUM, Compleat; PMID 11741546]
2. MUS81-EME2 structure-specific endonuclease complex: EME2, MUS81 [ComplexPortal, PDB; PMID 14755292, 17289582, 35290797; PDB:7f6l]
3. Holliday junction resolvase complex: EME1 x2, MUS81 x2 [Compleat, ComplexPortal, KEGG-MEDICUS, PDB, SPIKE, hu.MAP, hu.MAP2, hu.MAP3; PMID 24733841, 17363897, 14755292, 18413719; PDB:9f99, PDB:4p0r, PDB:4p0s, PDB:9f98, PDB:9f9a, PDB:9f9l, PDB:9f9k, PDB:4p0q]